iETEC_1333: Tyrosine, Tryptophan, and Phenylalanine Metabolism
Organism: Escherichia coli ETEC H10407
23 reactions and 24 genes.

1. 3-deoxy-D-arabino-heptulosonate 7-phosphate synthetase (DDPA), EC 2.5.1.54
   D-Erythrose 4-phosphate + H2O + Phosphoenolpyruvate → 2-Dehydro-3-deoxy-D-arabino-heptonate 7-phosphate + Phosphate  (cytosol)
   Genes: ETEC_2808 or ETEC_0758 or ETEC_1737
   Rhea 14718, 14719; KEGG R01826; MetaNetX MNXR97218

2. 3-dehydroquinate synthase (DHQS), EC 4.2.3.4
   2-Dehydro-3-deoxy-D-arabino-heptonate 7-phosphate → 3-Dehydroquinate + Phosphate  (cytosol)
   Genes: ETEC_3639
   Rhea 21968, 21970; KEGG R03083; MetaNetX MNXR97447

3. 3-dehydroquinate dehydratase, irreversible (DHQTi), EC 4.2.1.10
   3-Dehydroquinate → 3-Dehydroshikimate + H2O  (cytosol)
   Genes: ETEC_1726
   Rhea 21099, 21097; KEGG R03084; MetaNetX MNXR97449

4. Shikimate dehydrogenase (SHK3Dr), EC 1.1.1.25, 1.1.1.282
   3-Dehydroshikimate + H+ + NADPH ⇌ NADP+ + Shikimate  (cytosol)
   Genes: ETEC_1725 or ETEC_3533
   Rhea 17739, 17738; KEGG R02413; MetaNetX MNXR104378

5. Shikimate kinase (SHKK), EC 2.7.1.71
   ATP + Shikimate → ADP + H+ + Shikimate 5-phosphate  (cytosol)
   Genes: ETEC_3640 or ETEC_0441
   Rhea 13121, 13122; KEGG R02412; MetaNetX MNXR104379

6. 3-phosphoshikimate 1-carboxyvinyltransferase (PSCVT), EC 2.5.1.19
   Phosphoenolpyruvate + Shikimate 5-phosphate ⇌ 5-O-(1-Carboxyvinyl)-3-phosphoshikimate + Phosphate  (cytosol)
   Genes: ETEC_0976
   Rhea 21259, 21257; KEGG R03460; MetaNetX MNXR103226

7. Chorismate synthase (CHORS), EC 4.2.3.5
   5-O-(1-Carboxyvinyl)-3-phosphoshikimate → Chorismate + Phosphate  (cytosol)
   Genes: ETEC_2465
   Rhea 21020, 21023; KEGG R01714; MetaNetX MNXR96709

8. Anthranilate synthase (ANS), EC 4.1.3.27
   Chorismate + L-Glutamine → Anthranilate + L-Glutamate + H+ + Pyruvate  (cytosol)
   Genes: ETEC_1365 and ETEC_1366
   Rhea 21734, 21733; KEGG R00986; MetaNetX MNXR95843

9. Acetyl-CoA:anthranilate acetyltransferase (ACANTHAT)
   Acetyl-CoA + Anthranilate → N-Acetylanthranilate + CoA  (cytosol)
   Genes: ETEC_1534
   Rhea 28551, 28550; MetaNetX MNXR95213

10. Anthranilate phosphoribosyltransferase (ANPRT), EC 2.4.2.18
   Anthranilate + 5-Phospho-alpha-D-ribose 1-diphosphate → Diphosphate + N-(5-Phospho-D-ribosyl)anthranilate  (cytosol)
   Genes: ETEC_1365
   Rhea 11771, 11770; KEGG R01073; MetaNetX MNXR95842

11. Phosphoribosylanthranilate isomerase (irreversible) (PRAIi), EC 5.3.1.24
   N-(5-Phospho-D-ribosyl)anthranilate → 1-(2-Carboxyphenylamino)-1-deoxy-D-ribulose 5-phosphate  (cytosol)
   Genes: ETEC_1364
   Rhea 21543, 21542; KEGG R03509; MetaNetX MNXR103156

12. Indole-3-glycerol-phosphate synthase (IGPS), EC 4.1.1.48
   1-(2-Carboxyphenylamino)-1-deoxy-D-ribulose 5-phosphate + H+ → C'-(3-Indolyl)-glycerol 3-phosphate + CO2 + H2O  (cytosol)
   Genes: ETEC_1364
   Rhea 23476, 23479; KEGG R03508; MetaNetX MNXR100814

13. Tryptophan synthase (indoleglycerol phosphate) (TRPS3), EC 4.1.2.8, 4.2.1.20
   C'-(3-Indolyl)-glycerol 3-phosphate → Glyceraldehyde 3-phosphate + Indole  (cytosol)
   Genes: ETEC_1362 and ETEC_1363
   Rhea 14082, 14081; KEGG R02340; MetaNetX MNXR99889

14. Tryptophanase (L-tryptophan) (TRPAS2), EC 4.1.99.1
   H2O + L-Tryptophan ⇌ Indole + Ammonium + Pyruvate  (cytosol)
   Genes: ETEC_3999
   Rhea 19556, 19553; KEGG R00673; MetaNetX MNXR104941

15. Tryptophan synthase (indole) (TRPS2), EC 4.2.1.122, 4.2.1.20
   Indole + L-Serine → H2O + L-Tryptophan  (cytosol)
   Genes: ETEC_1362 and ETEC_1363
   Rhea 26436, 26435; KEGG R00674; MetaNetX MNXR104946

16. Tryptophan synthase (indoleglycerol phosphate) (TRPS1), EC 4.2.1.20
   C'-(3-Indolyl)-glycerol 3-phosphate + L-Serine → Glyceraldehyde 3-phosphate + H2O + L-Tryptophan  (cytosol)
   Genes: ETEC_1362 and ETEC_1363
   Rhea 10535, 10533; KEGG R02722; MetaNetX MNXR104343

17. Phenylalanine transaminase (PHETA1), EC 2.6.1.57, 2.6.1.5, 2.6.1.9, 2.6.1.1
   2-Oxoglutarate + L-Phenylalanine ⇌ L-Glutamate + Phenylpyruvate  (cytosol)
   Genes: ETEC_4364 or ETEC_0996 or ETEC_4053
   Rhea 25153, 25155; KEGG R00694; MetaNetX MNXR126234

18. Tyrosine transaminase (TYRTA), EC 2.6.1.57, 2.6.1.5, 2.6.1.9, 2.6.1.1
   2-Oxoglutarate + L-Tyrosine ⇌ 3-(4-Hydroxyphenyl)pyruvate + L-Glutamate  (cytosol)
   Genes: ETEC_4364 or ETEC_0996
   Rhea 15094, 15096; KEGG R00734; MetaNetX MNXR105000

19. Chorismate mutase (CHORM), EC 5.4.99.5
   Chorismate → Prephenate  (cytosol)
   Genes: ETEC_2806 or ETEC_2807
   Rhea 13897, 13899; KEGG R01715; MetaNetX MNXR96708

20. Prephenate dehydrogenase (PPND), EC 1.3.1.12
   NAD+ + Prephenate → 3-(4-Hydroxyphenyl)pyruvate + CO2 + NADH  (cytosol)
   Genes: ETEC_2807
   Rhea 13872, 13870; KEGG R01728; MetaNetX MNXR103121

21. Prephenate dehydratase (PPNDH), EC 4.2.1.91, 4.2.1.51
   H+ + Prephenate → CO2 + H2O + Phenylpyruvate  (cytosol)
   Genes: ETEC_2806
   Rhea 21648, 21649; KEGG R01373; MetaNetX MNXR126086

22. Quinate dehydrogenase (QUINDH), EC 1.1.1.24, 1.1.1.282
   NAD+ + Quinate ⇌ 3-Dehydroquinate + 2 H+ + NADH  (cytosol)
   Genes: ETEC_1725
   Rhea 22365, 22367; KEGG R01872; MetaNetX MNXR103398

23. Phospho-L-tyrosine phosphatase (periplasmic) (TYRPpp)
   H2O + Phosphotyrosine → Phosphate + L-Tyrosine  (periplasm)
   Genes: aphA [ETEC_4365]
   Rhea 30866, 30863; MetaNetX MNXR104998